Organism: Mus musculus
Source: PhosphoSitePlus regulatory sites

Modified sites with a known effect (2):
- S22 phosphorylation: VNSSSLNsPTGRGSM | domain Nuc_recep-AF1 | process: cell cycle regulation; transcription, altered; cell growth, altered | PMID 12032153
- T167 phosphorylation: CKGFFKRtVRKDLTY | domain zf-C4 | process: transcription, altered | note: regulation of energy (fatty acid) metabolism, glucose homeostasis | PMID 31152145

Protein: Rxra (retinoid X receptor alpha)
Protein type: DNA-binding; Motility/polarity/chemotaxis; Nuclear receptor
UniProt: P28700
